indoline
Homo sapiens, Comparative Toxicogenomics Database, MeSH C057812

Interactions in context:
- [Thiazoles binds to indoline] promotes the reaction [1,3-dichloro-2-propanol results in increased expression of ACSL4 protein] (PMID 35870111)
- CYP3A4 protein results in increased metabolism of indoline (PMID 17502430)
- [Thiazoles binds to indoline] promotes the reaction [1,3-dichloro-2-propanol results in decreased expression of FTH1 protein] (PMID 35870111)
- [Thiazoles binds to indoline] promotes the reaction [1,3-dichloro-2-propanol results in decreased expression of GPX4 protein] (PMID 35870111)
- [Thiazoles binds to indoline] promotes the reaction [1,3-dichloro-2-propanol results in decreased expression of HMOX1 protein] (PMID 35870111)
- [Thiazoles binds to indoline] promotes the reaction [1,3-dichloro-2-propanol results in decreased expression of SLC40A1 protein] (PMID 35870111)
- [Thiazoles binds to indoline] promotes the reaction [1,3-dichloro-2-propanol results in decreased expression of SLC7A11 protein] (PMID 35870111)

Effects on cell and tissue processes:
- [Thiazoles binds to indoline] promotes the reaction [1,3-dichloro-2-propanol results in increased glutathione metabolic process], in Hep G2 Cells (PMID 35870111)
- [Thiazoles binds to indoline] promotes the reaction [[1,3-dichloro-2-propanol results in increased glutathione metabolic process] which results in decreased abundance of Glutathione], in Hep G2 Cells (PMID 35870111)
- [Thiazoles binds to indoline] promotes the reaction [1,3-dichloro-2-propanol results in decreased iron ion homeostasis], in Hep G2 Cells (PMID 35870111)
- [Thiazoles binds to indoline] promotes the reaction [[1,3-dichloro-2-propanol results in decreased iron ion homeostasis] which results in increased abundance of Iron], in Hep G2 Cells (PMID 35870111)
- [Thiazoles binds to indoline] promotes the reaction [1,3-dichloro-2-propanol results in increased lipid oxidation], in Hep G2 Cells (PMID 35870111)
- [Thiazoles binds to indoline] promotes the reaction [[1,3-dichloro-2-propanol results in increased lipid oxidation] which results in increased abundance of Malondialdehyde], in Hep G2 Cells (PMID 35870111)
- [Thiazoles binds to indoline] promotes the reaction [1,3-dichloro-2-propanol results in increased negative regulation of mitochondrial membrane potential], in Hep G2 Cells (PMID 35870111)
- [Thiazoles binds to indoline] promotes the reaction [1,3-dichloro-2-propanol results in increased negative regulation of protein import into nucleus], in Hep G2 Cells (PMID 35870111)
- [Thiazoles binds to indoline] promotes the reaction [[1,3-dichloro-2-propanol results in increased negative regulation of protein import into nucleus] which affects the localization of and results in decreased activity of NFE2L2 protein], in Hep G2 Cells (PMID 35870111)
- [Thiazoles binds to indoline] promotes the reaction [1,3-dichloro-2-propanol results in increased positive regulation of reactive oxygen species biosynthetic process], in Hep G2 Cells (PMID 35870111)
